Reactions of EC class 3.6.1 outside named pathways (BKMS-react)

- endopolyphosphatase (EC 3.6.1.10): polyphosphate + n H2O = (n+1) oligophosphate
   note: natural substrates, generic, polymer
   ids: KEGG R00001; MetaCyc ENDOPOLYPHOSPHATASE-RXN; BRENDA BR22750
- nucleoside-triphosphate phosphatase (EC 3.6.1.15); UDP-sugar diphosphatase (EC 3.6.1.45); apyrase (EC 3.6.1.5); acylphosphatase (EC 3.6.1.7): a nucleoside triphosphate + H2O = a nucleoside diphosphate + phosphate
   note: first step of two-step reaction (see R10443, R02319+R10442); natural substrates, nucleotide
   ids: KEGG R02319; MetaCyc NUCLEOSIDE-TRIPHOSPHATASE-RXN; BRENDA BR22755
- trimetaphosphatase (EC 3.6.1.2): trimetaphosphate + H2O = triphosphate
   note: natural substrates
   ids: KEGG R02504; MetaCyc TRIMETAPHOSPHATASE-RXN; BRENDA BR22760
- 5'-acylphosphoadenosine hydrolase (EC 3.6.1.20): 5'-acylphosphoadenosine + H2O = AMP + a carboxylate
   note: natural substrates, generic
   ids: KEGG R00542; MetaCyc 5-ACYLPHOSPHOADENOSINE-HYDROLASE-RXN; BRENDA BR22761
- ADP-sugar diphosphatase (EC 3.6.1.21): ADP-sugar + H2O = AMP + alpha-D-aldose 1-phosphate
   note: general reaction (see R00951, R01885 and R02677); natural substrates, generic
   ids: KEGG R03570; MetaCyc ADPSUGPPHOSPHAT-RXN; BRENDA BR22762
- apyrase (EC 3.6.1.5): a nucleoside 5'-triphosphate + 2 H2O = a nucleoside 5'-phosphate + 2 phosphate
   note: natural substrates, nucleotide
   ids: MetaCyc RXN-14024; BRENDA BR22777
- nucleoside-triphosphate phosphatase (EC 3.6.1.15); UDP-sugar diphosphatase (EC 3.6.1.45); apyrase (EC 3.6.1.5); nucleoside diphosphate phosphatase (EC 3.6.1.6); acylphosphatase (EC 3.6.1.7): a nucleoside diphosphate + H2O = a nucleoside phosphate + phosphate
   note: natural substrates, nucleotide
   ids: KEGG R00329; MetaCyc NUCLEOSIDE-DIPHOSPHATASE-RXN; BRENDA BR22780,BR50562
- acylphosphatase (EC 3.6.1.7): an acylphosphate + H2O = a carboxylate + phosphate
   note: general reaction; natural substrates, generic
   ids: KEGG R00539; MetaCyc ACYLPHOSPHATASE-RXN; BRENDA BR26124
- nucleotide diphosphatase (EC 3.6.1.9): a nucleoside triphosphate + H2O = a nucleotide + diphosphate
   note: general reaction; natural substrates, nucleotide
   ids: KEGG R01532; MetaCyc NUCLEOTIDE-PYROPHOSPHATASE-RXN; BRENDA BR26125
- diphosphoinositol-polyphosphate diphosphatase (EC 3.6.1.52): diphospho-myo-inositol polyphosphate + H2O = myo-inositol polyphosphate + phosphate
   note: general reaction (see R05779); natural substrates, generic, polymer
   ids: KEGG R05777; MetaCyc 3.6.1.52-RXN; BRENDA BR36961
- ADP-ribose diphosphatase (EC 3.6.1.13); Mn2+-dependent ADP-ribose/CDP-alcohol diphosphatase (EC 3.6.1.53); nucleotide diphosphatase (EC 3.6.1.9): CDP-choline + H2O = CMP + phosphocholine
   note: natural substrates
   ids: MetaCyc RXN-9614; SABIO-RK 12117; BRENDA BR48968
- 2-hydroxy-dATP diphosphatase (EC 3.6.1.56): 2-hydroxy-dATP + H2O = 2-hydroxy-dAMP + diphosphate
   note: natural substrates
   ids: MetaCyc RXN0-6957; SABIO-RK 13671; BRENDA BR49919,BS403614
- diadenosine hexaphosphate hydrolase (AMP-forming) (EC 3.6.1.60): P1,P6-bis(5'-adenosyl)hexaphosphate + H2O = adenosine 5'-pentaphosphate + AMP
   note: natural substrates
   ids: MetaCyc RXN-10967; SABIO-RK 14631; BRENDA BR49921
- bis(5'-nucleosyl)-tetraphosphatase (asymmetrical) (EC 3.6.1.17); bis(5'-adenosyl)-triphosphatase (EC 3.6.1.29); guanosine-diphosphatase (EC 3.6.1.42); diphosphoinositol-polyphosphate diphosphatase (EC 3.6.1.52); diadenosine hexaphosphate hydrolase (AMP-forming) (EC 3.6.1.60): P1,P5-bis(5'-adenosyl)pentaphosphate + H2O = adenosine 5'-tetraphosphate + AMP
   note: natural substrates
   ids: MetaCyc RXN-10774; SABIO-RK 14632; BRENDA BR49922
- bis(5'-nucleosyl)-tetraphosphatase (asymmetrical) (EC 3.6.1.17); diadenosine hexaphosphate hydrolase (ATP-forming) (EC 3.6.1.61): P1,P6-bis(5'-adenosyl)hexaphosphate + H2O = 2 ATP
   note: natural substrates
   ids: MetaCyc RXN-12819; BRENDA BR49924
- bis(5'-nucleosyl)-tetraphosphatase (asymmetrical) (EC 3.6.1.17); bis(5'-nucleosyl)-tetraphosphatase (symmetrical) (EC 3.6.1.41); 8-oxo-dGTP diphosphatase (EC 3.6.1.55); diadenosine hexaphosphate hydrolase (ATP-forming) (EC 3.6.1.61): P1,P5-bis(5'-adenosyl)pentaphosphate + H2O = ATP + ADP
   note: natural substrates
   ids: MetaCyc RXN-10966; SABIO-RK 14921; BRENDA BR49925
- inosine diphosphate phosphatase (EC 3.6.1.64): dIDP + H2O = dIMP + phosphate
   note: natural substrates
   ids: MetaCyc RXN-14004; BRENDA BR50470
- adenosine-5'-diphospho-5'-[DNA] diphosphatase (EC 3.6.1.71): adenosine-5'-diphospho-5'-(ribonucleotide)-[DNA] + H2O = AMP + 5'-phospho-(ribonucleotide)-[DNA]
   note: natural substrates, nucleotide
   ids: MetaCyc RXN-17914; BRENDA BR51983
- diphosphoinositol-polyphosphate diphosphatase (EC 3.6.1.52); inositol diphosphate 1-phosphatase (EC 3.6.1.B18): 1-diphospho-1D-myo-inositol 2,3,4,5,6-pentakisphosphate + H2O = 1D-myo-inositol 1,2,3,4,5,6-hexakisphosphate + phosphate
   note: natural substrates
   ids: MetaCyc RXN-10977; SABIO-RK 14594; BRENDA BR52864
- nucleoside-triphosphate phosphatase (EC 3.6.1.15); XTP/dITP diphosphatase (EC 3.6.1.66); inosine/xanthosine triphosphatase (EC 3.6.1.73): xanthosine 5'-triphosphate + H2O = xanthosine 5'-diphosphate + phosphate
   note: natural substrates
   ids: MetaCyc RXN0-5074; BRENDA BR53050
-  (EC 3.6.1); dCTP diphosphatase (EC 3.6.1.12); dUTP diphosphatase (EC 3.6.1.23); thymidine-triphosphatase (EC 3.6.1.39); 8-oxo-dGTP diphosphatase (EC 3.6.1.55); (d)CTP diphosphatase (EC 3.6.1.65); ATP diphosphatase (EC 3.6.1.8); nucleotide diphosphatase (EC 3.6.1.9): TTP + H2O = TMP + diphosphate
   note: natural substrates
   ids: MetaCyc RXN0-5107; SABIO-RK 10421,10443; BRENDA BS141256
- dUTP diphosphatase (EC 3.6.1.23): dUDP + H2O = dUMP + phosphate
   note: natural substrates
   ids: MetaCyc RXN-14220; SABIO-RK 10888; BRENDA BS141301
- nucleoside phosphoacylhydrolase (EC 3.6.1.24): p-nitrophenyl 5'-nucleotides + H2O = p-nitrophenol + nucleoside phosphate
   note: natural substrates, nucleotide
   ids: MetaCyc 3.6.1.24-RXN; BRENDA BS141307
- nucleoside-triphosphate phosphatase (EC 3.6.1.15); thymidine-triphosphatase (EC 3.6.1.39); nucleotide diphosphatase (EC 3.6.1.9): dCTP + H2O = dCDP + phosphate
   note: natural substrates
   ids: MetaCyc RXN-14216; SABIO-RK 7303; BRENDA BS141341
- exopolyphosphatase (EC 3.6.1.11); bis(5'-adenosyl)-triphosphatase (EC 3.6.1.29); apyrase (EC 3.6.1.5); nucleoside diphosphate phosphatase (EC 3.6.1.6); nucleotide diphosphatase (EC 3.6.1.9): ATP + 2 H2O = AMP + 2 phosphate
   note: possibly two-step reaction (see R00086+R00122); natural substrates
   ids: KEGG R00085; MetaCyc APYRASE-RXN; SABIO-RK 670; BRENDA BS141361
- apyrase (EC 3.6.1.5); nucleoside diphosphate phosphatase (EC 3.6.1.6): GTP + 2 H2O = GMP + 2 phosphate
   note: natural substrates
   ids: MetaCyc RXN-14201; BRENDA BS141364
- apyrase (EC 3.6.1.5): TTP + 2 H2O = TMP + 2 phosphate
   note: natural substrates
   ids: MetaCyc RXN-14200; BRENDA BS141367
- apyrase (EC 3.6.1.5): dATP + 2 H2O = dAMP + 2 phosphate
   note: natural substrates
   ids: MetaCyc RXN-14195; BRENDA BS141373
- dCTP diphosphatase (EC 3.6.1.12); dUTP diphosphatase (EC 3.6.1.23); 8-oxo-dGTP diphosphatase (EC 3.6.1.55); 2-hydroxy-dATP diphosphatase (EC 3.6.1.56); (d)CTP diphosphatase (EC 3.6.1.65); dihydroneopterin triphosphate diphosphatase (EC 3.6.1.67); ATP diphosphatase (EC 3.6.1.8); nucleotide diphosphatase (EC 3.6.1.9);  (EC 3.6.1.M7): dATP + H2O = dAMP + diphosphate
   note: natural substrates
   ids: MetaCyc RXN0-384; SABIO-RK 10433; BRENDA BS141404
- inorganic diphosphatase (EC 3.6.1.1); endopolyphosphatase (EC 3.6.1.10); nucleoside-triphosphate phosphatase (EC 3.6.1.15); diphosphoinositol-polyphosphate diphosphatase (EC 3.6.1.52); nucleotide diphosphatase (EC 3.6.1.9): 2'-deoxy-ATP + H2O = 2'-deoxy-ADP + phosphate + H+/out
   note: natural substrates
   ids: MetaCyc RXN-14214; SABIO-RK 7302; BRENDA BS141408
- nucleotide diphosphatase (EC 3.6.1.9): bis(p-nitrophenyl)phosphate + H2O = p-nitrophenol + p-nitrophenylphosphate
   note: natural substrates
   ids: MetaCyc RXN0-1261; SABIO-RK 6769; BRENDA BS165380
- diphosphoinositol-polyphosphate diphosphatase (EC 3.6.1.52): diphosphoinositol pentakisphosphate + H2O = inositol hexakisphosphate + phosphate
   note: see R05777; natural substrates
   ids: KEGG R05779; MetaCyc RXN-10964; SABIO-RK 5371; BRENDA BS260006
- apyrase (EC 3.6.1.5): dUTP + 2 H2O = dUMP + 2 phosphate
   note: natural substrates
   ids: MetaCyc RXN-14199; BRENDA BS367865
- nucleoside-triphosphate phosphatase (EC 3.6.1.15); nucleotide diphosphatase (EC 3.6.1.9): dGTP + H2O = dGDP + phosphate
   note: natural substrates
   ids: MetaCyc RXN-14217; SABIO-RK 7304; BRENDA BS373042
- diphosphoinositol-polyphosphate diphosphatase (EC 3.6.1.52): 5-phospho-alpha-D-ribose 1-diphosphate + H2O = 5-phospho-alpha-D-ribose 1-phosphate + phosphate
   note: natural substrates
   ids: MetaCyc RXN-10969; BRENDA BS376009
- nucleoside-triphosphate phosphatase (EC 3.6.1.15); 8-oxo-dGTP diphosphatase (EC 3.6.1.55); 2-hydroxy-dATP diphosphatase (EC 3.6.1.56); 8-oxo-dGDP phosphatase (EC 3.6.1.58); nucleoside diphosphate phosphatase (EC 3.6.1.6): dADP + H2O = dAMP + phosphate
   note: natural substrates
   ids: MetaCyc RXN-14215; SABIO-RK 14980; BRENDA BS384566
- apyrase (EC 3.6.1.5): dCTP + 2 H2O = dCMP + 2 phosphate
   note: natural substrates
   ids: MetaCyc RXN-14198; BRENDA BS384571
- nucleoside-triphosphate phosphatase (EC 3.6.1.15); 8-oxo-dGTP diphosphatase (EC 3.6.1.55); 2-hydroxy-dATP diphosphatase (EC 3.6.1.56); 8-oxo-dGDP phosphatase (EC 3.6.1.58); nucleoside diphosphate phosphatase (EC 3.6.1.6); 5'-(N7-methylguanosine 5'-triphospho)-[mRNA] hydrolase (EC 3.6.1.62); inosine diphosphate phosphatase (EC 3.6.1.64); nucleotide diphosphatase (EC 3.6.1.9): dGDP + H2O = dGMP + phosphate
   note: natural substrates
   ids: MetaCyc RXN-14218; SABIO-RK 13970; BRENDA BS384600
- apyrase (EC 3.6.1.5): dGTP + 2 H2O = dGMP + 2 phosphate
   note: natural substrates
   ids: MetaCyc RXN-14208; BRENDA BS384601
- undecaprenyl-diphosphate phosphatase (EC 3.6.1.27): isopentenyl diphosphate + H2O = isopentenyl phosphate + phosphate
   note: natural substrates
   ids: MetaCyc RXN-22772; BRENDA BS397485
- bis(5'-adenosyl)-triphosphatase (EC 3.6.1.29); adenosine-5'-diphospho-5'-[DNA] diphosphatase (EC 3.6.1.71): adenosine 5'-phosphoramidate + H2O = AMP + NH3
   note: natural substrates
   ids: MetaCyc RXN-12584; SABIO-RK 12832; BRENDA BS402401
- ADP-ribose diphosphatase (EC 3.6.1.13); Mn2+-dependent ADP-ribose/CDP-alcohol diphosphatase (EC 3.6.1.53): cyclic ADP-ribose + H2O = N1-(5-phosphoribosyl)-AMP
   note: natural substrates
   ids: MetaCyc RXN-19504; BRENDA BS402557
- 8-oxo-dGDP phosphatase (EC 3.6.1.58): 2-hydroxy-dADP + H2O = 2-hydroxy-dAMP + phosphate
   note: The human enzyme also hydrolyses 2-hydroxy-dADP, but at a slower rate. In contrast to |FRAME: EC-3.6.1.58 "EC 3.6.1.58, 8-oxo-dGDP phosphatase"|, this enzyme does not have any activity towards sugar-phosphates.; natural substrates
   ids: MetaCyc RXN-20669; BRENDA BS416138
- apyrase (EC 3.6.1.5): 8-oxo-dGTP + 2 H2O = 8-oxo-dGMP + 2 phosphate
   note: natural substrates
   ids: MetaCyc RXN-14205; BRENDA BS422714
- guanosine-3',5'-bis(diphosphate) bisphosphatase (EC 3.6.1.B16): guanosine 3',5'-bis(diphosphate) + 2 H2O = guanosine 3',5'-bisphoshate + 2 phosphate
   note: natural substrates
   ids: MetaCyc RXN0-7291; BRENDA BS430234
- diphosphoinositol-polyphosphate diphosphatase (EC 3.6.1.52); inositol diphosphate 1-phosphatase (EC 3.6.1.B18): 1,5-bis(diphospho)-1D-myo-inositol 2,3,4,6-tetrakisphosphate + H2O = 5-diphospho-1D-myo-inositol 1,2,3,4,6-pentakisphosphate + phosphate
   note: natural substrates
   ids: MetaCyc RXN-10965; BRENDA BS446548
- oligosaccharide-diphosphodolichol diphosphatase (EC 3.6.1.44): oligosaccharide-diphosphodolichol + H2O = oligosaccharide phosphate + dolichyl phosphate
   note: natural substrates, generic, polymer
   ids: KEGG R04272; BRENDA BR29530
- 5'-(N7-methylguanosine 5'-triphospho)-[mRNA] hydrolase (EC 3.6.1.62): a 5'-(N7-methylguanosine 5'-triphospho)-[mRNA] + H2O = N7-methylguanosine 5'-diphosphate + a 5'-phospho-[mRNA]
   note: natural substrates, nucleotide
   ids: BRENDA BR49929
-  (EC 3.6.1); mRNA 5'-phosphatase (EC 3.6.1.74): 5'-Triphospho-[mRNA] + H2O <=> (5')ppPur-mRNA + Orthophosphate
   note: natural substrates, nucleotide
   ids: BRENDA BR53245
- acylphosphatase (EC 3.6.1.7): 1,3-diphosphoglycerate + H2O = 3-phosphoglycerate + phosphate
   note: natural substrates
   ids: KEGG R01515; BRENDA BS165362
- dUTP diphosphatase (EC 3.6.1.23): 2'-deoxy-5-fluoro-UTP + H2O = 2'-deoxy-5-fluoro-UMP + diphosphate
   note: natural substrates
   ids: BRENDA BS414619
-  (EC 3.6.1); NAD+ diphosphatase (EC 3.6.1.22); 8-oxo-dGTP diphosphatase (EC 3.6.1.55);  (EC 3.6.1.M6): CoA + H2O <=> Pantetheine 4'-phosphate + Adenosine 3',5'-bisphosphate
   note: natural substrates
   ids: MetaCyc RXN-10811; SABIO-RK 14538
-  (EC 3.6.1): 5'-Triphospho-[mRNA] + H2O <=> 5'-Phospho-[mRNA] + Diphosphate
   note: natural substrates, nucleotide
   ids: MetaCyc RXN0-5510
- inorganic diphosphatase (EC 3.6.1.1): D-fructose 6-phosphate + H2O = D-fructose + phosphate
   note: natural substrates
   ids: SABIO-RK 9956; BRENDA BS13177
- NAD+ diphosphatase (EC 3.6.1.22); nucleotide diphosphatase (EC 3.6.1.9): NADPH + H2O = NMNH + adenosine 2',5'-phosphate
   note: natural substrates
   ids: SABIO-RK 14920; BRENDA BS165434
- UDP-sugar diphosphatase (EC 3.6.1.45); nucleotide diphosphatase (EC 3.6.1.9): CDP-glucose + H2O = CMP + D-glucose-1-phosphate
   note: natural substrates
   ids: SABIO-RK 11286; BRENDA BS165441
- dCTP diphosphatase (EC 3.6.1.12); 8-oxo-dGTP diphosphatase (EC 3.6.1.55); (d)CTP diphosphatase (EC 3.6.1.65): 5-methyl-dCTP + H2O = 5-methyl-dCMP + diphosphate
   note: natural substrates
   ids: SABIO-RK 14424; BRENDA BS422679
-  (EC 3.6.1): Dinucleotide + H2O <=> 2 Mononucleotide
   note: general reaction; natural substrates, nucleotide
   ids: KEGG R00056
- 5'-(N7-methyl 5'-triphosphoguanosine)-[mRNA] diphosphatase (EC 3.6.1.59): 7-Methylguanosine 5'-triphospho-5'-oligonucleotide + H2O <=> 7-Methylguanosine 5'-phosphate + Oligonucleotide 5'-diphosphate
   note: n = 1 to 10; natural substrates, generic, polymer, nucleotide
   ids: KEGG R04368
-  (EC 3.6.1): UDP-2-acetamido-4-(D-alanylamino)-2,4,6-trideoxy-alpha-D-mannopyranose + H2O <=> 2-Acetamido-4-(D-alanylamino)-2,4,6-trideoxy-D-mannopyranose + UDP
   note: natural substrates
   ids: 
- oligosaccharide-diphosphodolichol diphosphatase (EC 3.6.1.44): alpha-D-Glc-(1rarr2)-alpha-D-Glc-(1rarr3)-alpha-D-Glc-(1rarr3)-alpha-D-Man-(1rarr2)-alpha-D-Man-(1rarr2)-alpha-D-Man-(1rarr3)-[alpha-D-Man-(1rarr2)-alpha-D-Man-(1rarr3)-[alpha-D-Man-(1rarr2)-alpha-D-Man-(1rarr6)]-alpha-D-Man-(1rarr6)]-beta-D-Man-(1rarr4)-beta-D-GlcNAc-(1rarr4)-alpha-D-GlcNAc-diphosphodolichol + H2O = dolichyl phosphate + H+ + (glucosyl)3-(mannosyl)9-(N-acetylglucosaminyl)2-phosphate
   note: natural substrates, polymer
   ids: MetaCyc 3.6.1.44-RXN
- mRNA 5'-phosphatase (EC 3.6.1.74): 5'-triphospho-purine-[mRNA] + H2O = diphospho-5'-purine-3'-[mRNA] + phosphate + H+
   note: natural substrates, nucleotide
   ids: MetaCyc POLYNUCLEOTIDE-5-PHOSPHATASE-RXN
- diphosphoinositol-polyphosphate diphosphatase (EC 3.6.1.52): diphospho-1D-myo-inositol tetrakisphosphate + H2O = D-myo-inositol 1,3,4,5,6-pentakisphosphate + phosphate + H+
   note: natural substrates
   ids: MetaCyc RXN-10963
- adenosine-tetraphosphatase (EC 3.6.1.14): adenosine pentaphosphate + H2O = adenosine tetraphosphate + phosphate + H+
   note: natural substrates
   ids: MetaCyc RXN-10970
- diphosphoinositol-polyphosphate diphosphatase (EC 3.6.1.52): 1D-myo-inositol 1,5-bis(diphosphate) 2,3,4,6-tetrakisphosphate + H2O = H+ + 1D-myo-inositol 1-diphosphate 2,3,4,5,6-pentakisphosphate + phosphate
   note: natural substrates
   ids: MetaCyc RXN-10975
- diphosphoinositol-polyphosphate diphosphatase (EC 3.6.1.52): 3,5-bisdiphosphoinositol-1D-myo-inositol 2,3,4,6-tetrakisphosphate + H2O = 1D-myo-inositol 3-diphosphate 1,2,4,5,6-pentakisphosphate + phosphate
   note: natural substrates
   ids: MetaCyc RXN-10976
- diphosphoinositol-polyphosphate diphosphatase (EC 3.6.1.52): 1D-myo-inositol 3-diphosphate 1,2,4,5,6-pentakisphosphate + H2O = phytate + phosphate + H+
   note: natural substrates
   ids: MetaCyc RXN-10978
- 5'-(N7-methylguanosine 5'-triphospho)-[mRNA] hydrolase (EC 3.6.1.62): 5'-(N7-methyl 5'-triphosphoguanosine)-(ribonucleotide)-[mRNA] + H2O = N7-methylguanosine 5'-diphosphate + 5'-phosphopurine-[mRNA] + H+
   note: natural substrates, nucleotide
   ids: MetaCyc RXN-12817
- 5'-(N7-methyl 5'-triphosphoguanosine)-[mRNA] diphosphatase (EC 3.6.1.59): 5'-(N7-methyl 5'-triphosphoguanosine)-(ribonucleotide)-[mRNA] + H2O = N7-methylguanosine 5'-phosphate + diphospho-5'-ribonucleotide-[mRNA] + H+
   note: natural substrates, nucleotide
   ids: MetaCyc RXN-12826
-  (EC 3.6.1): 8-oxo-dADP + H2O = 8-oxo-dAMP + phosphate + H+
   note: The human enzyme also hydrolyses 2-hydroxy-dADP, but at a slower rate. In contrast to |FRAME: EC-3.6.1.58 "EC 3.6.1.58, 8-oxo-dGDP phosphatase"|, this enzyme does not have any activity towards sugar-phosphates.; natural substrates
   ids: MetaCyc RXN-14005
- DNA-3'-diphospho-5'-guanosine diphosphatase (EC 3.6.1.72): [DNA]-(3')-diphospho-(5')-guanosine + H2O = [DNA]-nucleotide-3'-phosphate + GMP + H+
   note: natural substrates, nucleotide
   ids: MetaCyc RXN-17912
- adenosine-5'-diphospho-5'-[DNA] diphosphatase (EC 3.6.1.71): adenosine-5'-diphospho-5'-[DNA] + H2O = AMP + 5'-phospho-[DNA] + H+
   note: natural substrates, nucleotide
   ids: MetaCyc RXN-17913
- guanosine-5'-diphospho-5'-[DNA] diphosphatase (EC 3.6.1.70): guaosine-5'-diphospho-5'-[DNA] + H2O = GMP + 5'-phospho-[DNA] + H+
   note: natural substrates, nucleotide
   ids: MetaCyc RXN-17915
-  (EC 3.6.1): DNA with unresolved recombinational or Holliday junctions, created by RecA = DNA segment
   note: natural substrates, generic, nucleotide
   ids: MetaCyc RXN0-2604
-  (EC 3.6.1): 4-amino-2-methyl-5-(diphosphooxymethyl)pyrimidine + H2O = H+ + 4-amino-2-methyl-5-(phosphooxymethyl)pyrimidine + phosphate
   note: natural substrates
   ids: MetaCyc RXN0-3543
-  (EC 3.6.1): 5' diphospho-[mRNA] + H2O = 5'-phospho-[mRNA] + phosphate + H+
   note: natural substrates, nucleotide
   ids: MetaCyc RXN0-7283
- UDP-sugar diphosphatase (EC 3.6.1.45); nucleotide diphosphatase (EC 3.6.1.9): UDP-N-acetyl-alpha-D-glucosamine + H2O = UMP + N-acetyl-alpha-D-glucosaminyl-1-phosphate
   note: natural substrates
   ids: BRENDA BS165464
- nucleotide diphosphatase (EC 3.6.1.9): UDP-alpha-D-galactose + H2O = UMP + alpha-D-galactose-1-phosphate
   note: natural substrates
   ids: BRENDA BS165463
- 2-hydroxy-dATP diphosphatase (EC 3.6.1.56): 8-oxo-dATP + H2O = 8-oxo-dAMP + diphosphate
   note: natural substrates
   ids: BRENDA BS415581
- nucleotide diphosphatase (EC 3.6.1.9): 2-nitrophenyl phosphate + H2O = 2-nitrophenol + phosphate
   note: natural substrates
   ids: BRENDA BS432597
- XTP/dITP diphosphatase (EC 3.6.1.66): dXTP + H2O = dXMP + diphosphate
   note: natural substrates
   ids: BRENDA BS454390
- inositol diphosphate 1-phosphatase (EC 3.6.1.B18): 1,5-bis(diphospho)-1D-myo-inositol 2,3,4,6-tetrakisphosphate + 2 H2O = 1D-myo-inositol 1,2,3,4,5,6-hexakisphosphate + 2 phosphate
   note: natural substrates
   ids: BRENDA BR52865
- nucleotide diphosphatase (EC 3.6.1.9): UDP-glucuronic acid + H2O = UMP + glucuronic acid phosphate
   note: natural substrates
   ids: BRENDA BS165467
- 2-hydroxy-dATP diphosphatase (EC 3.6.1.56): 2-hydroxy-dATP + 2 H2O = 2-hydroxy-dAMP + 2 phosphate
   note: natural substrates
   ids: BRENDA BS415556
- nucleoside-triphosphate phosphatase (EC 3.6.1.15); XTP/dITP diphosphatase (EC 3.6.1.66): dITP + H2O = dTDP + phosphate
   note: natural substrates
   ids: BRENDA BS402613
- diphosphoinositol-polyphosphate diphosphatase (EC 3.6.1.52): diphosphoinositol polyphosphate + H2O = inositol polyphosphate + phosphate
   note: natural substrates, polymer
   ids: BRENDA BS375110
- phosphoribosyl-ATP diphosphatase (EC 3.6.1.31): N-1-(5'-phosphoribosyl)-ATP + H2O = N-1-(5'-phosphoribosyl)-AMP + diphosphate
   note: natural substrates
   ids: BRENDA BS141336
- apyrase (EC 3.6.1.5): UDP + 2 H2O = uridine + 2 phosphate
   note: natural substrates
   ids: BRENDA BS402960
- 5'-(N7-methylguanosine 5'-triphospho)-[mRNA] hydrolase (EC 3.6.1.62); inosine diphosphate phosphatase (EC 3.6.1.64): XDP + H2O = XMP + phosphate
   note: natural substrates
   ids: BRENDA BS359055
- guanosine-3',5'-bis(diphosphate) bisphosphatase (EC 3.6.1.B16): guanosine-3',5'-bis(diphosphate) + H2O = guanosine-3',5'-bisphosphate
   note: natural substrates
   ids: BRENDA BR51202
- nucleotide diphosphatase (EC 3.6.1.9): UDP-N-acetyl-alpha-D-galactosamine + H2O = N-acetyl-alpha-D-galactosaminyl-1-phosphate + UMP
   note: natural substrates
   ids: BRENDA BS165462
- acylphosphatase (EC 3.6.1.7): carbamoyl phosphate + H2O = carbamate + phosphate
   note: natural substrates
   ids: BRENDA BS93363
- 5'-(N7-methyl 5'-triphosphoguanosine)-[mRNA] diphosphatase (EC 3.6.1.59): 7-methylguanosine 5'-diphosphate + H2O = 7-methylguanosine 5'-phosphate + phosphate
   note: natural substrates
   ids: BRENDA BS415579
- inorganic diphosphatase (EC 3.6.1.1): triphosphate + H2O = 3 phosphate
   note: natural substrates
   ids: BRENDA BS383385
- nucleotide diphosphatase (EC 3.6.1.9): NADP+ + H2O = NMN + adenosine 2',5'-phosphate
   note: natural substrates
   ids: BRENDA BS165435
- exopolyphosphatase (EC 3.6.1.11): polyphosphate700 + H2O = polyphosphate699 + phosphate
   note: natural substrates, generic, polymer
   ids: BRENDA BS454467
- NAD+ diphosphatase (EC 3.6.1.22): NADP+ + H2O = NMN + adenosine 3',5'-diphosphate
   note: natural substrates
   ids: BRENDA BS141282
- 5'-(N7-methylguanosine 5'-triphospho)-[mRNA] hydrolase (EC 3.6.1.62): m7G5'ppp5'-U8 snoRNA + H2O = m7GDP + 5'-phospho-U8 snoRNA
   note: natural substrates, generic
   ids: BRENDA BS415673
- ADP-ribose diphosphatase (EC 3.6.1.13); Mn2+-dependent ADP-ribose/CDP-alcohol diphosphatase (EC 3.6.1.53): NADP+ + H2O = nicotinic acid mononucleotide + phosphate
   note: natural substrates, nucleotide
   ids: BRENDA BS454429
- nucleotide diphosphatase (EC 3.6.1.9): 3 diadenosine 5',5''-P1,P4-tetraphosphate + 3 H2O = 2 ATP + 2 ADP + 2 AMP
   note: natural substrates
   ids: BRENDA BS165448
- bis(5'-nucleosyl)-tetraphosphatase (asymmetrical) (EC 3.6.1.17): diadenosine 5',5'-P1,P4-tetraphosphate + H2O = ATP + AMP
   note: natural substrates
   ids: BRENDA BS402599
- nucleotide diphosphatase (EC 3.6.1.9): TDP-glucose + H2O = TMP + D-glucose-1-phosphate
   note: natural substrates
   ids: BRENDA BS165444
- 5'-(N7-methyl 5'-triphosphoguanosine)-[mRNA] diphosphatase (EC 3.6.1.59): m7G5'ppp5'N(3'ppp5'N)n + H2O = 7-methylguanosine 5'-phosphate + pp5'N(3'ppp5'N)n
   note: natural substrates, generic, polymer
   ids: BRENDA BS415674
- 5'-(N7-methyl 5'-triphosphoguanosine)-[mRNA] diphosphatase (EC 3.6.1.59): a 5'-(N7-methyl 5'-triphosphoguanosine)-[mRNA] + H2O = N7-methylguanosine 5'-phosphate + a 5'-diphospho-[mRNA]
   note: natural substrates, nucleotide
   ids: BRENDA BR49930
- guanosine-5'-diphospho-5'-[DNA] diphosphatase (EC 3.6.1.70): guanosine-5'-diphospho-5'-[DNA] + H2O = phospho-5'-[DNA] + GMP
   note: natural substrates, generic
   ids: BRENDA BR51984
- DNA-3'-diphospho-5'-guanosine diphosphatase (EC 3.6.1.72): [DNA]-3'-diphospho-5'-guanosine + H2O = [DNA]-3'-phosphate + GMP
   note: natural substrates, generic
   ids: BRENDA BR51985
- apyrase (EC 3.6.1.5): a ribonucleoside 5'-triphosphate + H2O = a ribonucleoside 5'-phosphate + 2 phosphate + 2 H+
   note: natural substrates, generic
   ids: BRENDA BS446090
- exopolyphosphatase (EC 3.6.1.11): polyphosphate60 + H2O = polyphosphate59 + phosphate
   note: natural substrates, generic
   ids: BRENDA BS454465
- bis(5'-nucleosyl)-tetraphosphatase (symmetrical) (EC 3.6.1.41); diadenosine hexaphosphate hydrolase (AMP-forming) (EC 3.6.1.60); multiple site diadenosine 5',5'''-P1,P6-hexaphosphate hydrolase (EC 3.6.1.B11): P1,P6-bis(5'-adenosyl)hexaphosphate + H2O = adenosine 5'-tetraphosphate + ADP
   note: natural substrates
   ids: BRENDA BR49923
- bis(5'-adenosyl)-triphosphatase (EC 3.6.1.29): P1-5'-O-adenosine-P3-5'-O-adenosine triphosphate + H2O = AMP + ADP
   note: natural substrates
   ids: BRENDA BS383276
- 2-hydroxy-dATP diphosphatase (EC 3.6.1.56): 2-hydroxy-ATP + H2O = 2-hydroxy-AMP + diphosphate
   note: natural substrates
   ids: BRENDA BS415554
- nucleotide diphosphatase (EC 3.6.1.9): diadenosine 5',5''-P1,P5-pentaposphate + H2O = ATP + ADP + AMP + adenosine 5'-tetraphosphate
   note: natural substrates
   ids: BRENDA BS165449
- apyrase (EC 3.6.1.5): thiamine diphosphate + 2 H2O = thiamine + 2 phosphate
   note: natural substrates
   ids: BRENDA BS141374
- apyrase (EC 3.6.1.5): ADP + 2 H2O = adenosine + 2 phosphate
   note: natural substrates
   ids: BRENDA BS73811
- bis(5'-adenosyl)-triphosphatase (EC 3.6.1.29): adenylylfluoride + H2O = AMP + fluoride
   note: natural substrates
   ids: BRENDA BS402403
- ADP-ribose diphosphatase (EC 3.6.1.13): ADP-alpha-D-ribose + H2O = AMP + D-ribose 5-phosphate
   note: natural substrates
   ids: BRENDA BS454326
- nucleotide diphosphatase (EC 3.6.1.9): alpha-NADH + H2O = alpha-NMNH + AMP
   note: natural substrates
   ids: BRENDA BS165436
- ADP-sugar diphosphatase (EC 3.6.1.21): ADP-sugar + H2O = AMP + sugar phosphate
   note: natural substrates, generic
   ids: BRENDA BS369895
- adenosine-5'-diphospho-5'-[DNA] diphosphatase (EC 3.6.1.71): adenosine-5'-diphospho-5'-[DNA] + H2O = AMP + phospho-5'-[DNA]
   note: natural substrates, generic
   ids: BRENDA BR51982
- bis(5'-adenosyl)-triphosphatase (EC 3.6.1.29): gamma-fluoro-ATP + H2O = AMP + fluorodiphosphoric acid
   note: natural substrates
   ids: BRENDA BS402649
- nucleotide diphosphatase (EC 3.6.1.9): 4-nitrophenyl-5'-TMP + H2O = 4-nitrophenol + 5'-TMP
   note: natural substrates
   ids: BRENDA BS414130
- Mn2+-dependent ADP-ribose/CDP-alcohol diphosphatase (EC 3.6.1.53); nucleotide diphosphatase (EC 3.6.1.9): diadenosine 5',5''-P1, P2-diphosphate + H2O = AMP + AMP
   note: natural substrates
   ids: BRENDA BS165445
- nucleotide diphosphatase (EC 3.6.1.9): 2',3'-cAMP + H2O = adenosine monophosphate
   note: natural substrates
   ids: BRENDA BS165471